(R)-pantothenate biosynthesis in Cupriavidus pinatubonensis (strain JMP 134 / LMG 1197) (Cupriavidus necator (strain JMP 134))

Class: Cofactor biosynthesis

Sub-pathway: (R)-pantoate from 3-methyl-2-oxobutanoate
Step 1 of 2: 3-methyl-2-oxobutanoate hydroxymethyltransferase, gene panB (Reut_A2780), UniProt Q46XJ2, EC 2.1.2.11
  (6R)-5,10-methylene-5,6,7,8-tetrahydrofolate + 3-methyl-2-oxobutanoate + H2O = 2-dehydropantoate + (6S)-5,6,7,8-tetrahydrofolate [RHEA:11824]
  Cofactors: Mg(2+)
  Location: Cytoplasm
  Function: Catalyzes the reversible reaction in which hydroxymethyl group from 5,10-methylenetetrahydrofolate is transferred onto alpha-ketoisovalerate to form ketopantoate.
  Evidence for the pathway: by sequence model

Sub-pathway: (R)-pantothenate from (R)-pantoate and beta-alanine
Step 1 of 1: Pantothenate synthetase, gene panC (Reut_A0668), UniProt Q474Y3, EC 6.3.2.1
  (R)-pantoate + beta-alanine + ATP = (R)-pantothenate + AMP + diphosphate + H(+) [RHEA:10912]
  Location: Cytoplasm
  Evidence for the pathway: by sequence model
